Cacfd1 mouse PMID:39694922
GO-CAM causal activity model. Organism: Mus musculus.

Activities in causal order:
1. activity of Cacfd1 [direct assay: PMID 39694922]
   occurs in: vesicle [PMID 39694922]; cytotoxic T cell [PMID 39694922]
2. activity of Cacfd1 [direct assay: PMID 39694922]
   occurs in: immunological synapse [PMID 39694922]; cytotoxic T cell [PMID 39694922]
3. activity of Cacfd1 [direct assay: PMID 39694922]
   occurs in: plasma membrane [PMID 39694922]; cytotoxic T cell [PMID 39694922]
4. activity of Cacfd1 [mutant phenotype: PMID 39694922]
   is causally upstream of or within step 5 (endocytosis) [mutant phenotype: PMID 39694922]
5. endocytosis
   input: Vamp2 [PMID 39694922]
   occurs in: cytotoxic T cell [PMID 39694922]

Gene products: Cacfd1, Vamp2